Alprenolol
organism not stated, Comparative Toxicogenomics Database, MeSH D000526

Interactions in context:
- Alprenolol binds to and results in decreased activity of ADRB1 protein (PMID 10353628)
- Alprenolol binds to and results in increased activity of ADRB2 protein (PMID 17718540)
- Alprenolol inhibits the reaction [[Alprenolol binds to and results in increased activity of ADRB2 protein] which results in increased abundance of Cyclic AMP] (PMID 17718540)
